Curated chemical-gene interactions, Comparative Toxicogenomics Database
Organism: Homo sapiens

The compound affects the localization of protein:
- AR (PMID 28478275)

Interactions in context:
- the compound binds to and results in increased activity of AR protein (PMID 28478275)

Compound: norethindrone enanthate (MeSH C024319)
